Operon: 16S ribosomal RNA modification & chaperone (PW001877)

Organism: Escherichia coli K-12 MG1655
Source: ECMDB

Proteins
4-hydroxythreonine-4-phosphate dehydrogenase (pdxA, b0052, P19624); Bis(5'-nucleosyl)-tetraphosphatase [symmetrical] (apaH, b0049, P05637); Chaperone surA (surA, b0053, P0ABZ6); Crotonobetainyl-CoA:carnitine CoA-transferase (caiB, b0038, P31572); DNA-directed RNA polymerase subunit alpha (rpoA, b3295, P0A7Z4); DNA-directed RNA polymerase subunit beta (rpoB, b3987, P0A8V2); DNA-directed RNA polymerase subunit beta' (rpoC, b3988, P0A8T7); Probable crotonobetaine/carnitine-CoA ligase (caiC, b0037, P31552)